NagR regulon
Shewanella baltica OS155, RegPrecise 3

Biological process: N-acetylglucosamine utilization
Effector: N-acetylglucosamine
Regulator family: LacI
Regulator locus tag: Sbal_1071
Regulog: NagR - Shewanellaceae
Regulator type: Transcription factor
Regulation mode: repressor
Size: 12 genes in 7 operons
Method: comparative genomics reconstruction; positions are relative to the first gene's start codon

Regulated operons:
- cdxA. Site: AATGACAGCGCTGTCACT at 573 (score 5.9). Genes: cdxA (Sbal_2491): Chitodextrinase precursor (EC 3.2.1.14).
- chiA. Site: AATGACAACGTTGTCATT at -221 (score 6.6). Genes: chiA (Sbal_3083): Chitinase (EC 3.2.1.14).
- cbp. Site: TTTGACAGCGTTGTCTTT at -309 (score 5.4). Genes: cbp (Sbal_0896): Chitn and N-acetylglucosamine-binding protein A.
- nagP. Site: AATGACAGCGTTGTCTTT at -179 (score 6.1). Genes: nagP (Sbal_1088): N-acetylglucosamine transporter, NagP.
- pilM-mcp_nag. Site: AATGACAACGCTGTCATC at -304 (score 6.4). Genes: pilM (Sbal_1081): homolog of type IV pilus assembly protein PilM; mcp_nag (Sbal_1082): N-acetylglucosamine regulated methyl-accepting chemotaxis protein.
- duf81-trpX. Sites: GATGACAGCGTTGTCATT at -210 (score 6.4); TGTGACAACGTTGTCTTT at -64 (score 5.4). Genes: duf81 (Sbal_1080): protein of unknown function DUF81; trpX (Sbal_1079): Tryptophan halogenase.
- nagK-nagB2-nagA-nagX. Site: AATGACAACGCTGTCATT at -113 (score 6.4). Genes: nagK (Sbal_1084): N-acetylglucosamine kinase of eukaryotic type (EC 2.7.1.59); nagB2 (Sbal_1085): Glucosamine-6-phosphate deaminase [isomerizing], alternative (EC 3.5.99.6); nagA (Sbal_1086): N-acetylglucosamine-6-phosphate deacetylase (EC 3.5.1.25); nagX (Sbal_1087): N-acetylglucosamine related transporter, NagX.
